Reaction: 1-octadec-9-enoyl-sn-glycerol 3-phosphate + Triacylglycerol (18:1(11Z)/18:1(9Z)/16:0) = 1,2-Diacyl-sn-glycerol (1-(11Z)-octadecenoyl,2-(9Z)-octadecenoyl, 18:1(11Z)/18:1(9Z)) + 1-(9Z)-octadecenoyl,2-hexadecanoyl-sn-glycerol 3-phosphate
Not balanced or not checked.

The same reaction in each source database:
- BiGG: 1-octadec-9-enoyl-sn-glycerol 3-phosphate + Triacylglycerol (18:1(11Z)/18:1(9Z)/16:0) = 1,2-Diacyl-sn-glycerol (1-(11Z)-octadecenoyl,2-(9Z)-octadecenoyl, 18:1(11Z)/18:1(9Z)) + 1-(9Z)-octadecenoyl,2-hexadecanoyl-sn-glycerol 3-phosphate

Names: Phospholipid: diacylglycerol acyltransferase (16:0)

Source identifiers: BiGG PLDAGAT18111Z1819Z1602
MetaNetX MNXR102938
